# TANK binding kinase 1
Class: enzyme
Family: IKK family
Genes: human TBK1; mouse Tbk1; rat Tbk1

Ligands:
Approved drug: amlexanox (inhibitor, inhibition; pIC50 5.7-6.0; human; PMID 23396211)
AZ13102909 (inhibitor, inhibition, selective; pIC50 8.3; human; PMID 24962318)
BAY-985 (inhibitor, inhibition; pIC50 8.7; human; PMID 31859507)
BX-795 (inhibitor, inhibition; pIC50 8.2; human; PMID 19307177)
GSK8612 (inhibitor, inhibition, selective; pKd 8.0; human; PMID 31097999)
MPI-0485520 (inhibitor, inhibition, selective; pIC50 8.7; human)
MRT67307 (inhibitor, inhibition, selective; pIC50 7.7; human; PMID 21138416)
SR8185 (inhibitor, inhibition, selective; pIC50 8.0; human; PMID 24150799)
TBK1 PROTAC 3i (inhibitor, inhibition; pKd 8.9; human; PMID 28692295)
compound 17d [PMID: 23099093] (inhibitor, inhibition; pIC50 8.2; human; PMID 23099093)
compound 6 [PMID: 34333981] (inhibitor, inhibition; pIC50 7.2; human; PMID 34333981)
compound II [PMID: 21329883] (inhibitor, inhibition, selective; pIC50 7.9; human; PMID 21329883)